Organism: Homo sapiens
Assembly: Heterotetramer

Components:
1. RBX1 (E3 ubiquitin-protein ligase RBX1, UniProt P62877), 1 copy
2. CUL4B (Cullin-4B, UniProt Q13620), 1 copy
3. DDB1 (DNA damage-binding protein 1, UniProt Q16531), 1 copy
4. DCAF10 (DDB1- and CUL4-associated factor 10, UniProt Q5QP82), 1 copy

EC: 2.3.2.27
Reactome: R-HSA-976118
Evidence: biological system reconstruction evidence based on inference from background scientific knowledge used in manual assertion (ECO:0005547)
References: PMID 33898171, PMID 16949367

Complex: CRL4-DCAF10 E3 ubiquitin ligase complex, CUL4B variant
Complex Portal accession: CPX-2819
Also called: CRL4(DCAF10) complex

E3 ubiquitin ligase which catalyzes the transfer of ubiquitin from an E2 enzyme to a substrate bound to a substrate receptor DCAF10. The complex is active in the activation of the caspase‐dependent apoptosis pathway through the ubiquitination and subsequent degradation of BCL-2 family member MCL1 (Q07820).

Properties: The cullin protein (CUL4A/B) acts as an assembly factor that provides a scaffold for assembly of a RING box-domain protein (RBX1), the adaptor protein (DDB1) and a substrate receptor known as a DCAFs (DDB1 and Cullin4-Associated Factor) recruited by DDB1 which in turn recognize specific substrate proteins for ubiquitination. DDB1 uses one of its three beta-propeller domains to anchor to the N-terminal region of CUL4 whilst the other two form an interwoven double-propeller U-shaped fold which provide a binding surface for DCAF proteins.

Gene Ontology: regulation of apoptotic process (GO:0042981); Cul4B-RING E3 ubiquitin ligase complex (GO:0031465); ubiquitin binding (GO:0043130); ubiquitin protein ligase activity (GO:0061630)